# ADGRB signalling
Organism: Mus musculus
Source: CellChatDB v2

Ligand -> receptor pairs (+ joins subunits):
1. Tax1bp3 -> Adgrb1 (cell-cell contact; PMID 31462748)
2. Rtn4r -> Adgrb1 (cell-cell contact; PMID 31462748)
3. Itgav+Itgb5 -> Adgrb1 (cell-cell contact; PMID 31462748)
4. Tax1bp3 -> Adgrb2 (cell-cell contact; PMID 31462748)
5. C1ql1 -> Adgrb3 (cell-cell contact; PMID 31462748)
6. C1ql2 -> Adgrb3 (cell-cell contact; PMID 31462748)
7. C1ql3 -> Adgrb3 (cell-cell contact; PMID 31462748)
8. C1ql4 -> Adgrb3 (cell-cell contact; PMID 31462748)

Ligand-side genes: C1ql1 (C1q-related factor); C1ql2 (Complement C1q-like protein 2); C1ql3 (Complement C1q-like protein 3); C1ql4 (Complement C1q-like protein 4); Itgav (Integrin alpha-V); Itgb5 (Integrin beta-5); Rtn4r (Reticulon-4 receptor); Tax1bp3 (Tax1-binding protein 3)
Receptor genes: Adgrb1 (Adhesion G protein-coupled receptor B1); Adgrb2 (Adhesion G protein-coupled receptor B2); Adgrb3 (Adhesion G protein-coupled receptor B3)